# Slc34a1-Nherf1 complex
Organism: Mus musculus
Source: CORUM 5.0

Subunits:
1. Nherf1
2. Slc34a1